MIBiG BGC0000679: diazepinomicin

Organism: Micromonospora sp. M42 (NCBI taxon 457406)
Biosynthetic class: terpene
Locus: KK037233.1, positions 255998-303913
Annotation: completeness unknown, quality questionable.

Compounds
- diazepinomicin: C28H34N2O4, 462.2519 Da; SMILES CC(C)=CCC\C(C)=C\CC\C(C)=C\CN1C2=C(NC3=C(C=CC=C3O)C1=O)C(O)=CC(O)=C2; bioactivity: antibacterial; database ids npatlas:NPA01837, pubchem:9868980

Genes, in cluster order
- MCBG_00164 (EWM63031.1; 725 aa, - strand): membrane protein. predicted role: biosynthetic, additional
- MCBG_00165 (EWM63032.1; 671 aa, + strand): LigA protein. predicted role: regulatory
- MCBG_00166 (EWM63033.1; 895 aa, - strand): LigA protein. predicted role: regulatory
- MCBG_00167 (EWM63034.1; 362 aa, + strand): polyprenyl synthetase. predicted role: biosynthetic, additional
- MCBG_00168 (EWM63035.1; 346 aa, + strand): mevalonate kinase
- MCBG_00169 (EWM63036.1; 346 aa, + strand): diphosphomevalonate decarboxylase
- MCBG_00170 (EWM63037.1; 369 aa, + strand): phosphomevalonate kinase
- MCBG_00171 (EWM63038.1; 360 aa, + strand): isopentenyl-diphosphate delta-isomerase, type 2
- MCBG_00172 (EWM63039.1; 351 aa, + strand): hydroxymethylglutaryl-coenzyme A reductase
- MCBG_00173 (EWM63040.1; 391 aa, + strand): hydroxymethylglutaryl-CoA synthase. predicted role: biosynthetic; domains Chal_sti_synt_N
- MCBG_00174 (EWM63041.1; 301 aa, + strand): hypothetical protein. predicted role: biosynthetic; domains orf2_PTase
- MCBG_00175 (EWM63042.1; 366 aa, + strand): two-component system sensor kinase. predicted role: regulatory
- MCBG_00176 (EWM63043.1; 220 aa, + strand): two-component system response regulator. predicted role: regulatory
- MCBG_00177 (EWM63044.1; 131 aa, + strand): hypothetical protein
- MCBG_00178 (EWM63045.1; 151 aa, + strand): hypothetical protein
- MCBG_00179 (EWM63046.1; 672 aa, + strand): multicopper oxidase
- MCBG_00180 (EWM63047.1; 134 aa, + strand): glyoxalase
- MCBG_00181 (EWM63048.1; 155 aa, - strand): hypothetical protein
- MCBG_00182 (EWM63049.1; 654 aa, - strand): anthranilate synthase, phenazine specific. predicted role: biosynthetic, additional
- MCBG_00183 (EWM63050.1; 421 aa, + strand): aspartate kinase 2
- MCBG_00184 (EWM63051.1; 273 aa, + strand): fructose-bisphosphate aldolase
- MCBG_00185 (EWM63052.1; 367 aa, + strand): 3-dehydroquinate synthase
- MCBG_00186 (EWM63053.1; 253 aa, + strand): metal-dependent hydrolase
- MCBG_00187 (EWM63054.1; 419 aa, + strand): hypothetical protein. predicted role: biosynthetic, additional; domain order AMP-binding
- MCBG_00188 (EWM63055.1; 396 aa, + strand): monooxygenase. predicted role: other
- MCBG_00189 (EWM63056.1; 261 aa, + strand): 2,3-dihydro-2,3-dihydroxybenzoate dehydrogenase. predicted role: biosynthetic, additional; domain order PKS_KR
- MCBG_00190 (EWM63057.1; 224 aa, + strand): isochorismatase. predicted role: biosynthetic, additional
- MCBG_00191 (EWM63058.1; 233 aa, + strand): oxidoreductase, short chain dehydrogenase/reductase family. predicted role: biosynthetic, additional; domain order PKS_KR
- MCBG_00192 (EWM63059.1; 246 aa, - strand): LigA protein
- MCBG_00193 (EWM63060.1; 111 aa, + strand): integral membrane protein
- MCBG_00194 (EWM63061.1; 559 aa, + strand): sodium:solute symporter
- MCBG_00195 (EWM63062.1; 548 aa, + strand): FAD-binding monooxygenase. predicted role: biosynthetic, additional
- MCBG_00196 (EWM63063.1; 413 aa, + strand): phospho-2-dehydro-3-deoxyheptonate aldolase
- MCBG_00197 (EWM63064.1; 369 aa, + strand): hypothetical protein
- MCBG_00198 (EWM63065.1; 493 aa, + strand): hypothetical protein
- MCBG_00199 (EWM63066.1; 115 aa, + strand): transcriptional regulator, PadR family
- MCBG_00200 (EWM63067.1; 343 aa, + strand): hypothetical protein
- MCBG_00201 (EWM63068.1; 93 aa, - strand): acyl-CoA oxidase
- MCBG_00202 (EWM63069.1; 559 aa, - strand): acyl-CoA oxidase. predicted role: biosynthetic, additional; domains Acyl-CoA_dh_N, Acyl-CoA_dh_M, Acyl-CoA_dh_1
- MCBG_00203 (EWM63070.1; 573 aa, + strand): ABC transporter ATP-binding protein. predicted role: transport

References: PMID 18722414